Tyrosinase-related protein 1a (tyrp1a, UniProt F1QEC9)

Organism: not recorded

Reactions catalysed
5,6-Dihydroxyindole-2-carboxylic acid + Oxygen => 5,6-Indolequinone-2-carboxylic acid